Candidate Homo sapiens genes, from OCR of the figure and alias matching: IGF1, INSR, INS, CFTR, CD36, F2, NLK, SKP2, MDM2, RARA, CDK2, TSC2, POC1A, RHEB, FAS, BNIP3, ATG12, ATM

Caption: AMPK signaling pathway (A) and FOXO signaling pathway (B).
Paper: Gene Expression Profile and Co-Expression Network of Pearl Gentian Grouper under Cold Stress by Integrating Illumina and PacBio Sequences. Ben-Ben Miao, et al. Animals (Basel). 2021 Jun;11(6):1745. PMC8230743, F12
Pathway figure: Gene Expression Profile and Co-Expression Network of Pearl Gentian Grouper under Cold Stress by Integrating Illumina and PacBio Sequences
